A drug

Efficacy:
- Antidiarrheal

Targets:
- CFTR (ABCC7)
- CLCA

Pathways of the targets:
- Renin secretion (hsa04924)
- Gastric acid secretion (hsa04971)
- Pancreatic secretion (hsa04972)

The drug described above: Crofelemer (USAN)
KEGG drug D03605
Also called: Fulyzaq (TN); Mytesi (TN)

Classification:
- Anatomical Therapeutic Chemical (ATC) classification > A ALIMENTARY TRACT AND METABOLISM > A07 ANTIDIARRHEALS, INTESTINAL ANTIINFLAMMATORY/ANTIINFECTIVE AGENTS > A07X OTHER ANTIDIARRHEALS > A07XA Other antidiarrheals > A07XA06 Crofelemer
- USP drug classification > Gastrointestinal Agents > Anti-diarrheal Agents > Crofelemer
- Target-based classification of drugs > Ion channels > Other ion channels > Chloride channel > CLCA
- Target-based classification of drugs > Transporters > ABC transporters > ABCC subfamily > CFTR (ABCC7)
- New drug approvals in the USA [br08319.html] > New molecular entities and new therapeutic biological products
- New drug approvals in the USA, Europe and Japan [br08328.html] > Approval dates by FDA, EMA and PMDA

Comment:
- For the symptomatic relief of non-infectious diarrhea in adult patients with HIV/AIDS on anti-retroviral therapy
- ATC code: A07XA06
- Product: D03605<US>

Cross-references:
- CAS: 148465-45-6
- PubChem: 17397714
